Naringenin Regulates FKBP4/NR3C1/NRF2 Axis in Autophagy and Proliferation of Breast Cancer and Differentiation and Maturation of Dendritic Cell
Naringenin Regulates FKBP4/NR3C1/NRF2 Axis in Autophagy and Proliferation of Breast Cancer and Differentiation and Maturation of Dendritic Cell. Hanchu Xiong, et al. Front Immunol. 2021;12:745111. PMC8786807, F7

Model of naringenin-mediated inhibition of autophagy and cell proliferation and promotion of DC differentiation and maturation through FKBP4/NR3C1/NRF2 signaling pathway. Naringenin inhibits FKBP4 protein, thus releasing and inducing NR3C1 protein to bind to NRF2 protein, leading to autophagy and proliferation inhibition of BC cells, as well as differentiation and maturation promotion of DC. Among tumor microenvironment, naringenin might promote T cells to kill breast cancer cells by enhancing the antigen presentation function of DC cells.

Candidate Homo sapiens genes, from OCR of the figure and alias matching: NR3C1, FKBP4, AN
